Regulon: cggR regulon
Species: Bacillus subtilis subsp. subtilis str. 168
Database: Abasy Atlas
Regulator gene: BSU33950, transcriptional regulator of gapA

Repressed targets (6):
- gapA (BSU33940), glyceraldehyde-3-phosphate dehydrogenase 1: weak evidence
- tpiA (BSU33920), triosephosphate isomerase: weak evidence
- gpmI (BSU33910), phosphoglycerate mutase: weak evidence
- pgk (BSU33930), phosphoglycerate kinase: weak evidence
- eno (BSU33900), enolase: weak evidence
- cggR (BSU33950), central glycolytic genes regulator: weak evidence
